Trehalose/Exchange in an organism that the file does not name
Subsystem of OptFlux repository model iBif452, a genome-scale metabolic model of an organism that the file does not name. It holds 1 reaction.

Boundary reactions, boundary, closed by default: Trehalose_C12H22O11.